Organism: Saccharomyces cerevisiae S288C
EC: 6.3.2.1

Reactions catalysed:
β-Alanine + (R)-pantoate + Adenosine triphosphate => Pantothenic acid + Adenosine monophosphate + Pyrophosphate + Hydrogen Ion

Function:
Required for pantothenic acid biosynthesis.

Enzyme or complex: pantoate β-alanine ligase (Pantoate--beta-alanine ligase, PAN6, UniProt P40459)